Relations of Homo sapiens 4-oxo-L-proline in HumanCyc, through Pathway Commons
Pathway Commons derived these pairs by rule from the database's reactions. Any PMIDs belong to those reactions, and may not test the pair.

4-oxo-L-proline is produced from cis-4-hydroxy-L-proline zwitterion.